MNXR166316: short-chain acyl-CoA dehydrogenase

Reaction: oxidized [electron-transfer flavoprotein] + butanoyl-CoA = reduced [electron-transfer flavoprotein] + (2E)-butenoyl-CoA
Not balanced or not checked.
EC numbers: 1.3.8.1 (short-chain acyl-CoA dehydrogenase)

The same reaction in each source database:
- Rhea 24004: butanoyl-CoA + oxidized [electron-transfer flavoprotein] + H(+) = (2E)-butenoyl-CoA + reduced [electron-transfer flavoprotein]
